One lipid class (a kind of Isogloboside i-Forssman), from SwissLipids.
SMILES: CCCCCCCCCCCCC\C=C\[C@@H](O)[C@H](CO[C@@H]1O[C@H](CO)[C@@H](O[C@@H]2O[C@H](CO)[C@H](O)[C@H](O[C@H]3O[C@H](CO)[C@H](O)[C@H](O[C@@H]4O[C@H](CO)[C@H](O)[C@H](O[C@H]5O[C@H](CO)[C@H](O)[C@H](O)[C@H]5NC(C)=O)[C@H]4NC(C)=O)[C@H]3O)[C@H]2O)[C@H](O)[C@H]1O)NC([*])=O

Together, these records describe Isogloboside i-Forssman (d18:1(4E)).